Relations of Homo sapiens ZFAND6 in Comparative Toxicogenomics Database, through Pathway Commons
Gene-to-gene relations here were derived automatically, often by joining two papers through a shared chemical. They need not mean that one gene acts on the other.

ZFAND6 has its state changed by ABCB1 [PMID 25728017, 28903495]; ALAD [PMID 16341691, 19515364, 20510440, 28903495, 30025905, 30081045]; ALDH2 [PMID 28212632, 28903495]; AQP7 [PMID 11972053, 32406909]; AQP9 [PMID 11972053, 19341753, 32406909]; AS3MT [PMID 28537708, 32406909]; BACH1 [PMID 28903495, 36096218]; CTSL [PMID 23968587, 32406909]; GCLM [PMID 25728017, 28903495]; GSTO1 [PMID 16930657, 32406909]; GSTT1 [PMID 25728017, 28903495]; HECTD4 [PMID 28212632, 28903495]; MT2A [PMID 22005883, 28903495]; MYL2 [PMID 28212632, 28903495]; PNP [PMID 12928150, 19248796, 32406909]; SLC11A2 [PMID 25483413, 28903495]; SLC4A7 [PMID 17687451, 28903495]; SLCO1B1 [PMID 16479312, 32406909]; STIM1 [PMID 24953315, 28903495]; TRPC1 [PMID 24953315, 28903495]; VDR [PMID 19515364, 20692022, 23433214, 28903495].
ZFAND6 is affected by (-)-epigallocatechin 3-gallate [PMID 22079256]; 17beta-estradiol [PMID 23019147]; Arsenic [PMID 16835338]; Gold [PMID 25523186]; Resveratrol [PMID 23557933]; all-trans-retinoic acid [PMID 33167477]; arsenite(3-) [PMID 32406909]; benzo[a]pyrene [PMID 27901495]; bisphenol A [PMID 30816183, 34947998, 36232920, 37567409]; copper(II) sulfate [PMID 19549813]; diazinon [PMID 22964155]; dicrotophos [PMID 28302478]; formaldehyde [PMID 20655997]; lead(0) [PMID 28903495]; levonorgestrel [PMID 19074003]; p-chloromercuribenzoic acid [PMID 26272509]; paracetamol [PMID 21420995, 22230336]; potassium chromate [PMID 22079256]; testosterone undecanoate [PMID 19074003]; trichostatin A [PMID 24935251, 28542535].
ZFAND6 is in a complex with G3BP1.